niranthin
Mus musculus, Comparative Toxicogenomics Database, MeSH C475932

Effects on cell and tissue processes:
- [Cadmium affects ether metabolic process] which results in decreased abundance of niranthin, in Liver (PMID 39842396)
- [imidacloprid affects ether metabolic process] which results in decreased abundance of niranthin, in Liver (PMID 39842396)
- [[imidacloprid co-treated with Cadmium] affects ether metabolic process] which results in decreased abundance of niranthin, in Liver (PMID 39842396)
